Organism: Homo sapiens
Location: Endoplasmic reticulum membrane; Single-pass type I membrane protein
General function: Involved in signal sequence binding
Specific function: TRAP proteins are part of a complex whose function is to bind calcium to the ER membrane and thereby regulate the retention of ER resident proteins. May be involved in the recycling of the translocation apparatus after completion of the translocation process or may function as a membrane-bound chaperone facilitating folding of translocated proteins
Domains: TRAP_alpha (PF03896)

## Associated metabolites
Calcium

## Gene Ontology
Component: endoplasmic reticulum; organelle; membrane-bounded organelle; intracellular membrane-bounded organelle

## References
PMID 14574404, PMID 19159218, PMID 14702039, PMID 15489334, PMID 18669648, PMID 19690332, PMID 18691976, PMID 19369195, PMID 17081983, PMID 16303743, PMID 12754519, PMID 8050590, PMID 10437777, PMID 1557127

Protein: Translocon-associated protein subunit alpha (gene SSR1, UniProt P43307, HMDBP08009, locus 6p24.3); also called SSR-alpha, Signal sequence receptor subunit alpha, TRAP-alpha